Biomarker-driven feedback control of synthetic biology systems for next-generation personalized medicine
Biomarker-driven feedback control of synthetic biology systems for next-generation personalized medicine. Bozhidar-Adrian Stefanov, et al. Front Bioeng Biotechnol. 2022;10:986210. PMC9548536, F5

Using a defined behavior to convert open-loop cellular systems into closed-loop circuits. (A) Application of aromatherapy for the treatment of chronic pain can be used to drive closed-loop production of an analgesic peptide that blocks the pain-conductive NaV1.7 channels. Inhaled R-carvone, a volatile substance commonly found in spearmint aromatherapy, is used as a specific activator of the OR1A1 GPCR in engineered cells. This receptor potently induces the cAMP pathway, which is then rerouted to a CREB-operated promoter for the production of huwentoxin-IV to boost the therapeutic effect of aromatherapy. (B) Engineered cells enable closed-loop combinatorial treatment of metabolic syndrome co-morbidities such as hyperlipidemia, hyperglycemia, hyperinsulinemia, and hypertension, which are often simultaneously present in patients. Oral intake of the anti-hypertensive drug wytensin specifically activates cTAAR1 GPCR in engineered cells to enable the production of protein drugs addressing the co-morbidities. The cTAAR1 receptor potently induces the cAMP pathway, which is rerouted to a CREB-operated promoter for the production of engineered GLP-1 to treat hyperglycemia and hyperinsulinemia, and leptin to address hyperlipidemia.
